(L-lysyl)adenylate (cpd46345) in ModelSEED biochemistry

formula C16H27N7O8P, charge 1, mass 476.405; SMILES Nc1ncnc2c1ncn2[C@@H]1O[C@H](COP(=O)([O-])OC(=O)[C@@H]([NH3+])CCCC[NH3+])[C@@H](O)[C@H]1O; InChIKey RZWIOOBQBMRZTQ-OPYVMVOTSA-O

Synonyms: L-lysyl-adenylate; L-lysylAMP

MetaCyc CPD-24910

Formed in:
- ATP + L-Lysine + H+ <=> PPi + (L-lysyl)adenylate (rxn60156)
Consumed in:
- (L-lysyl)adenylate + a holo-[L-lysyl-carrier protein] <=> AMP + H+ + an L-lysyl-[L-lysyl-carrier protein] (rxn58274)
- (L-lysyl)adenylate + a holo-[MxcG non-ribosomal peptide synthase] <=> AMP + H+ (rxn58281)